Various host signaling pathways
Bridging two worlds: Host Microbiota crosstalk in health and dysregulation. Mahjabin Sanam, et al. Innate Immun. 2025;31(NA). PMC12576186, F1

Schematic diagram of various host signaling pathways. (a) Activation of TLR and NOD receptors occurs upon binding to MAMPs/PAMPs, initiating downstream signaling cascades. TLR activation leads to the phosphorylation of Raf (MAPKKK), subsequently activating MAPK. The activated MAPK translocates to the nucleus, promoting transcription of pro-inflammatory genes. NOD receptor activation similarly triggers phosphorylation of the NF-κB, IκBα, IκBβ, and IκBε complex, resulting in IκBα, IκBβ, and IκBε degradation and release of active NF-κB, which then enters the nucleus to initiate pro-inflammatory gene expression. (b) The Wnt ligand binds to the Frizzled receptor and LRP5 in the Wnt signaling pathway, activating Disheveled and inhibiting the destruction complex (APC, Axin, GSK3β, CK1). This prevents β-catenin degradation, allowing its accumulation and nuclear translocation, where it binds to TCF/LEF transcription factors to activate Wnt target genes. (c) Microbial metabolites such as short-chain fatty acids (SCFAs) activate G protein-coupled receptors (GPCRs), leading to adenylate cyclase activation, increased cAMP production, and subsequent activation of PKA, which translocates to the nucleus to regulate gene transcription. (d) Ligands like fatty acids activate nuclear receptors such as LXR and PPAR. They translocate to the nucleus upon activation and modulate gene expression by binding to specific DNA response elements. (e) In the Akt signaling pathway, ligand binding activates receptor tyrosine kinases (RTKs), leading to Ras activation and phosphorylation of IRS. This recruits PI3 K, which converts PIP2 to PIP3. The PIP3 facilitates PDK1 and Akt activation, resulting in mTORC1 and mTORC2 signaling pathways

Text mining of the figure suggests these Homo sapiens genes: APC, CTNNB1, PDK1
